Organism: Chlamydia felis (strain Fe/C-56) (Chlamydophila felis)

Sub-pathway: 3-deoxy-D-manno-octulosonate from D-ribulose 5-phosphate
Step 2 of 3: 2-dehydro-3-deoxyphosphooctonate aldolase, gene kdsA (CF0985), UniProt Q252N1, EC 2.5.1.55
  D-arabinose 5-phosphate + phosphoenolpyruvate + H2O = 3-deoxy-alpha-D-manno-2-octulosonate-8-phosphate + phosphate [RHEA:14053]
  Location: Cytoplasm
  Evidence for the pathway: by sequence model

Pathway: 3-deoxy-D-manno-octulosonate biosynthesis (carbohydrate biosynthesis) in Chlamydia felis (strain Fe/C-56) (Chlamydophila felis).
